Relations of Homo sapiens USP12PY in Comparative Toxicogenomics Database, through Pathway Commons

USP12PY is affected by S-(1,2-dichlorovinyl)-L-cysteine [PMID 35811015]; lipopolysaccharide [PMID 35811015].